Pathway figure: Graphical abstract
Paper: Intragland Expression of the Shh Gene Alleviates Irradiation-Induced Salivary Gland Injury through Microvessel Protection and the Regulation of Oxidative Stress. Meijun Hu, et al. Antioxidants (Basel). 2024 Aug;13(8). PMC11351712, F7
Automatic matches of the figure's words to Homo sapiens gene names (unchecked): PTCH1, BAX, SMO, SHH, GLI1, H2AX

Caption: Graphical abstract. Intraglandular expression of the Shh gene efficiently attenuated IR-induced parotid gland injury in a miniature pig model. The antioxidative stress and microvascular protective effects of the Hh pathway are regulated by Nrf2
